A lipid-related gene of Danio rerio (LIPID MAPS Proteome Database).

Similarity: Belongs to the nuclear hormone receptor family.
Similarity: Contains nuclear receptor DNA-binding domain.
GO function: sequence-specific DNA binding (IEA); sequence-specific DNA binding transcription factor activity (IEA); steroid hormone receptor activity (IEA); zinc ion binding (IEA)
GO process: transcription, DNA-templated (IEA)
GO component: nucleus (IEA)
Domains: Nuclear hormone receptor, ligand-binding; Nuclear hormone receptor, ligand-binding, core; Nuclear/hormone receptor activator site AF-1; Retinoid X receptor/HNF4; Steroid hormone receptor; Zinc finger, NHR/GATA-type; Zinc finger, nuclear hormone receptor-type

Name of this entry: rxraa, retinoid X receptor, alpha a (Danio rerio).